Koduru2022 - Lactobacillus casei BL23 (BioModels MODEL2210190002): Polyketide sugar unit biosynthesis
Organism: Lacticaseibacillus casei BL23
5 reactions and 8 genes.

1. glucose 1 phosphate thymidylyltransferase, EC 2.7.7.24
   dTTP + D-Glucose 1-phosphate + H+ → dTDPglucose + Diphosphate  (cytoplasm)
   Genes: COBRAProtein226 or COBRAProtein227

2. dTDPglucose 4,6-dehydratase, EC 4.2.1.46
   dTDPglucose → dTDP-4-dehydro-6-deoxy-D-glucose + H2O  (cytoplasm)
   Genes: COBRAProtein502 or COBRAProtein503

3. dTDP-4-dehydrorhamnose 3,5-epimerase, EC 5.1.3.13
   dTDP-4-dehydro-6-deoxy-D-glucose ⇌ dTDP-4-dehydro-6-deoxy-L-mannose  (cytoplasm)
   Genes: COBRAProtein498 or COBRAProtein499

4. dTDP-4-dehydrorhamnose reductase, EC 1.1.1.133
   dTDP-6-deoxy-L-mannose + NADP+ ⇌ dTDP-4-dehydro-6-deoxy-L-mannose + H+ + NADPH  (cytoplasm)
   Genes: COBRAProtein500 or COBRAProtein501

5. Rhamnulose-1-phosphate aldolase, EC 4.1.2.19
   L-Rhamnulose 1-phosphate ⇌ Dihydroxyacetone phosphate + L-Lactaldehyde  (cytoplasm)

Genes: COBRAProtein226, COBRAProtein227, COBRAProtein498, COBRAProtein499, COBRAProtein500, COBRAProtein501, COBRAProtein502, COBRAProtein503